Pathway figure: VIP signaling pathway in GnRH neurons
Paper: Vasoactive intestinal peptide excites GnRH neurons via KCa3.1, a potential player in the slow afterhyperpolarization current. Stephanie Constantin, et al. Front Cell Neurosci. 2024;18(NA). PMC11021707, F8
Text mining of the figure suggests these Homo sapiens genes: KCNN1, KCNN2, KCNN3, KCNMA1, PIKFYVE, KCNN4, VIP, CPAMD8, ADCY1, ADCY2, ADCY3, ADCY4, ADCY5, ADCY6, ADCY7, ADCY8, ADCY9, ADCY10, HSPG2, PLCE1, PLCZ1, PLCB1, PLCB2, PLCB3, PLCB4, PLCD1, PLCD3, PLCD4, PLCG1, PLCG2, GNAS, GNAL, GNAQ, GNA11, GNA14, GNA15, ATP8A2, PRKAR1A, PRKAR1B, PRKAR2A, PRKAR2B, PRKACA, PRKACB, PRKACG, PRRT2, PRKCA, PRKCB, PRKCD, PRKCE, PRKCG, PRKCH, PRKCI, PRKCQ, PRKCZ, PRKD3, CAMP

Caption: Schematic of VIP signaling pathway in GnRH neurons. Note this schematic aims at summarizing the conclusions reached in this study and does not provide an exhaustive pharmacological profile of each drug. Thus, only the main target(s) of each drug are represented; others deemed out of the scope of this study are not. For instance, charybdotoxin and TRAM-34 can impact some Kv1.x channels. At higher dose, charybdotoxin can also impact KCa3.1
